A human signalling or metabolic network element (an asterisk marks a variant)

## Definition
Lc4Cer -- FUT3*Le -> Lea

## Steps
1. Lc4Cer is converted or moved to Lea (Fuc-Lc4Cer) by FUT3*Le (FUT3*).

## Variants
* 2525v1 (FUT3*Le)  FUT3 Le allele

## Metabolites
* Lc4Cer (G00037)
* Fuc-Lc4Cer (G00046)

## Genes
* FUT3; fucosyltransferase 3 (Lewis blood group) (GeneID 2525)

Name of this network: Lewis a antigen biosynthesis
KEGG network element N01660, Homo sapiens
Type: Reference

## Network maps
* Blood group carbohydrate antigen biosynthesis (nt06035)

## Pathways
* Glycosphingolipid biosynthesis - lacto and neolacto series (hsa00601)

## References
* Jajosky RP et al. ABO blood group antigens and differential glycan expression: Perspective on the evolution of common human enzyme deficiencies. iScience 26:105798 (2023) PMID:36691627
